Diethylhexyl Phthalate
Xenopus laevis, Comparative Toxicogenomics Database, MeSH D004051

Interactions in context:
- Diethylhexyl Phthalate binds to and results in increased activity of THRA.L protein (PMID 33049310)
